MNXR118271: reaction in the MetaNetX namespace

Reaction: 1D-myo-inositol 1-phosphate + H(+) + a very-long-chain (2'R)-2'-hydroxy-phytoceramide = (4R)-4-hydroxy-N-[(2R)-2-hydroxy-very-long-chain-acyl]-1-O-[(1D-myo-inositol-1-O-yl)hydroxyphosphoryl]sphinganine + H2O
Mass and charge balanced.
Compounds:
- 1D-myo-inositol 1-phosphate (MNXM1364687; chebi:58433), C6H11O9P, charge -2, SMILES O=P([O-])([O-])O[C@@H]1[C@H](O)[C@H](O)[C@@H](O)[C@H](O)[C@H]1O
- H(+) (MNXM1; mnx:PROTON), H, charge 1, SMILES [H+]
- a very-long-chain (2'R)-2'-hydroxy-phytoceramide (MNXM744069; metacycM:VLC-Alpha-hydroxyphytoceramides), C41H81NO5*2, charge 0, SMILES [*]CCCCCCCCCCCCCCCCCCCCC[C@H](O)C(=O)N[C@@H](CO)[C@H](O)[C@H](O)CCCCCCCCCCCCCC[*]
- (4R)-4-hydroxy-N-[(2R)-2-hydroxy-very-long-chain-acyl]-1-O-[(1D-myo-inositol-1-O-yl)hydroxyphosphoryl]sphinganine (MNXM738382; metacycM:IPC), C47H91NO13P*2, charge -1, SMILES [*]CCCCCCCCCCCCCCCCCCCCC[C@H](O)C(=O)N[C@@H](COP(=O)([O-])O[C@@H]1[C@H](O)[C@H](O)[C@@H](O)[C@H](O)[C@H]1O)[C@H](O)[C@H](O)CCCCCCCCCCCCCC[*]
- H2O (WATER; mnx:WATER), H2O, charge 0, SMILES [H]O[H]
EC numbers: 3.1.4

The same reaction in each source database:
- MetaCyc RXN-13730: (4R)-4-hydroxy-N-[(2R)-2-hydroxy-very-long-chain-acyl]-1-O-[(1D-myo-inositol-1-O-yl)hydroxyphosphoryl]sphinganine + H2O => a very-long-chain (2'R)-2'-hydroxy-phytoceramide + 1D-myo-inositol 1-monophosphate + H+
